MIBiG BGC0000544: planosporicin

Organism: Planomonospora alba (NCBI taxon 161354)
Biosynthetic class: ribosomal, RiPP (RiPP type Lanthipeptide)
Locus: HF570921.1, positions 14700-30280. Evidence linking the locus to the compound: Knock-out studies; Heterologous expression
Annotation: completeness complete, quality questionable.

Compounds
- planosporicin: C90H125N27O28S5, 2191.7791 Da; SMILES CC[C@H](C)[C@H](N)C(=O)N\C(=C/C)C(=O)N[C@H]1CSC[C@@H]2NC(=O)[C@@H](NC(=O)[C@@H]3CSCC[C@H](NC(=O)[C@H](CSC[C@@H]4NC(=O)CNC(=O)[C@H](CSC[C@@H]5NC(=O)[C@H](CC6=CN=CN6)NC(=O)[C@H](CSC[C@H](NC5=O)C(=O)N5CCC[C@H]5C(=O)NCC(O)=O)NC4=O)NC(=O)CNC(=O)CNC(=O)CNC(=O)[C@H](CCC(O)=O)NC2=O)NC(=O)[C@H](CC2=CNC4=C2C=CC=C4)NC(=O)C(=C)NC(=O)[C@@H](NC1=O)C(C)C)C(=O)N3)[C@@H](C)O; bioactivity: antibacterial; database ids npatlas:NPA012987

Genes, in cluster order
- pspE (CCQ18686.1): ABC transporter permease. role: transport
- pspF (CCQ18687.1): ABC transporter ATP-binding protein. role: transport
- pspR (CCQ18688.1): putative DNA-binding protein. role: regulation (shown by knock-out)
- pspQ (CCQ18689.1): putative lipoprotein. role: resistance/immunity (shown by knock-out)
- pspZ (CCQ18690.1): ABC transporter ATP-binding protein. role: transport
- pspY (CCQ18691.1): ABC transporter permease. role: transport
- pspJ (CCQ18692.1): hypothetical membrane protein
- pspW (CCQ18693.1): anti-sigma factor. role: regulation (shown by knock-out)
- pspX (CCQ18694.1): ECF sigma factor. role: regulation (shown by knock-out)
- pspA (CCQ18695.1): planosporicin precursor peptide. role: precursor biosynthesis (shown by knock-out); domains TIGR03731
- pspB (CCQ18696.1): lantibiotic dehydratase. role: scaffold biosynthesis; domains Lant_dehydr_N, Lanthipeptide_LanB_RRE, Lant_dehydr_C
- pspC (CCQ18697.1): lantibiotic cyclase. role: scaffold biosynthesis; domains LANC_like
- pspT (CCQ18698.1): ABC transporter ATP-binding domain. role: transport
- pspU (CCQ18699.1): ABC transporter permease. role: transport
- pspV (CCQ18700.1): hypothetical protein

References: PMID 23475977, PMID 23776227, PMID 19301921, PMID 22083835, PMID 17469849